Curated chemical-gene interactions, Comparative Toxicogenomics Database
Organism: Xenopus laevis

Interactions in context:
- the compound inhibits the reaction [[6-fluorotestosterone co-treated with Norgestrel] binds to and results in increased activity of AR.L protein] (PMID 33049310)
- the compound binds to and results in increased activity of ESR2.L protein (PMID 33049310)

Compound: Dichlorodiphenyl Dichloroethylene (MeSH D003633)
